Organism: Mus musculus

Ligands in cell-cell communication lists:
1. Bmp2 (Bone morphogenetic protein 2): listed by ConnectomeDB2025, LIANA mouse consensus, NicheNet v1; inferred from the human pair; predicted; PMID 15671031, 23029472
2. Bmp4 (Bone morphogenetic protein 4): listed by ConnectomeDB2025, LIANA mouse consensus; inferred from the human pair; PMID 15671031, 23029472
3. Pdcd1lg2 (Programmed cell death 1 ligand 2): listed by ConnectomeDB2025, LIANA mouse consensus; PMID 24752301
4. Bmp5 (Bone morphogenetic protein 5): listed by ConnectomeDB2025; inferred from the human pair; PMID 23029472
5. Bmp6 (Bone morphogenetic protein 6): listed by ConnectomeDB2025; inferred from the human pair; PMID 23029472
6. Bmp7 (Bone morphogenetic protein 7): listed by ConnectomeDB2025; inferred from the human pair; PMID 23029472
7. Neo1 (Neogenin): listed by Baccin 2020; most lists have ligand and receptor the other way round; membrane ligand; curators' verdict: correct; PMID 23744777

Receptor: Rgmb
Protein name: Repulsive guidance molecule B